Organism: Homo sapiens
Source: PhosphoSitePlus kinase-substrate dataset
Notation: residue and position, then seven residues on each side, with modifiable residues in lower case

Substrates (2):
- SMAD6 (SMAD family member 6): S435 RKVPPGYsIKVFDFE in MH2 (in vitro)
- PKD1 (polycystin 1, transient receptor potential channel interacting): S4166 EPLPSRSsRGsKVSP (in vivo and in vitro)

Kinase: PRKX (protein kinase cAMP-dependent X-linked catalytic subunit)
